HIV-1 protein Vpu
KEGG ortholog K22890
Symbol: vpu

Pathways
Viral genome structure (map03230)
Viral life cycle - HIV-1 (map03250)
Virion - Human immunodeficiency virus (map03260)
Human immunodeficiency virus 1 infection (map05170)

Networks
Human immunodeficiency virus 1 (HIV-1) (nt06161)
CGAS-STING signaling (nt06520)
HIV Vpu to TLR2/4-NFKB signaling pathway (N00437)
HIV Vpu/Vif/Vpr to cGAS-STING signaling pathway (N00440)

Functional classification
KEGG Orthology (KO) > Brite Hierarchies > Viral protein families > Viral proteins
Viral proteins > ssRNA-RT viruses > Human immunodeficiency virus

References
Cohen EA et al. Identification of a protein encoded by the vpu gene of HIV-1. Nature 334:532-4 (1988) PMID:3043230
